Pathway figure: Bifunctional scaffolds for tumor therapy and bone regeneration: Synergistic effect and interplay between therapeutic agents and scaffold materials
Paper: Bifunctional scaffolds for tumor therapy and bone regeneration: Synergistic effect and interplay between therapeutic agents and scaffold materials. Jiongpeng Yuan, et al. Mater Today Bio. 2022 Jun;15:100318. PMC9207581, F9

Caption: Schematic illustration of the role of chitosan in regulating the AKT pathway in cancer. Reprinted with permission from ref. 131 © 2020 Elsevier B·V.
